DUSP6 (dual specificity phosphatase 6)
Homo sapiens, DEPOD

Protein substrates and sites (1):
- MAPK1 (mitogen-activated protein kinase 1): (in vitro and in vivo); PMID 8670865
